OS9: pathway-derived functional interactions
Reactome functional interaction network. Organism: Homo sapiens.

OS9 acts on [activation] HIF1A.
OS9 acts on [catalysis, same complex, shared input] RPS27A, UBA52, UBB, UBC.
OS9 is functionally linked, without direction, to [same complex, shared input] CFTR, DERL2, SEL1L, SHH, SYVN1, VCP.
OS9 is functionally linked, without direction, to [same complex] AMFR, DERL1, EGLN1, EGLN2, EGLN3, ERLIN1, ERLIN2, MARCHF6, RNF103, RNF139, RNF185, RNF5, TRIM13.